Pathway figure: Proposed biosynthetic pathway of thiomarinol A
Paper: Dithiolopyrrolone Natural Products: Isolation, Synthesis and Biosynthesis. Zhiwei Qin, et al. Mar Drugs. 2013 Oct;11(10):3970-3997. PMC3826145, SF9
Possible Homo sapiens genes, matched automatically to the figure's text: INPP5E
